# 3-oxosteroid 1-dehydrogenase (gene KSTD, UniProt P71864, HMDBP12592); also called 3-keto-Delta(4)-steroid Delta(1)-dehydrogenase, 3-oxo-Delta(4)-steroid 1-dehydrogenase, KSDD, KSTD

Organism: Mycobacterium tuberculosis H37Rv
EC: 1.3.99.4
Specific function: Involved in the degradation of cholesterol (PubMed:18031290, PubMed:21987574). Catalyzes the elimination of the C-1 and C-2 hydrogen atoms of the A-ring from the polycyclic ring structure of 3-ketosteroids (PubMed:18031290). Has a clear preference for 3-ketosteroids with a saturated A-ring, displaying highest activity on 5alpha-AD (5alpha-androstane-3,17-dione) and 5alpha-T (5alpha-testosterone, also known as 17beta-hydroxy-5alpha-androstane-3-one) (PubMed:18031290). Is also involved in the formation of 3-keto-1,4-diene-steroid from 3-keto-4-ene-steroid (PubMed:21987574). Catalyzes the conversion of 3-oxo-23,24-bisnorchol-4-en-22-oyl-coenzyme A thioester (4-BNC-CoA) to 3-oxo-23,24-bisnorchola-1,4-dien-22-oyl-coenzyme A thioester (1,4-BNC-CoA) (PubMed:21987574).
Domains: FAD_binding_2 (PF00890)

## Associated metabolites
5alpha-Androstane-3,17-dione

## Pathways
Microbial metabolism in diverse environments (map01120); Steroid degradation (map00984)

## Gene Ontology
Biological process: pathogenesis; cholesterol catabolic process; steroid biosynthetic process
Cellular component: plasma membrane
Molecular function: 3-oxosteroid 1-dehydrogenase activity

## References
PMID 9634230, PMID 21969609, PMID 18031290, PMID 21987574, PMID 23425360